Regulon: CueR regulon
Organism: Jannaschia sp. CCS1
Source: RegPrecise 3
Regulator type: Transcription factor
Regulation mode: activator (repressor)
Size: 2 genes in 1 operons
Method: comparative genomics reconstruction; positions are relative to the first gene's start codon
Biological process: Copper resistance
Effector: Copper ion, (Cu+)
Regulator family: MerR
Regulator locus tag: Jann_2087
Regulog: CueR - Rhodobacterales

Regulated operons:
- copA-cueR. Site: AGCTTCCAGTCACTGGAAGGT at -54 (score 5.5). Genes: copA (Jann_2086): Copper-translocating P-type ATPase (EC 3.6.3.4); cueR (Jann_2087): Copper-responsive transcriptional regulator, MerR family.
